Regulator: ABL1 (ABL proto-oncogene 1, non-receptor tyrosine kinase) (part 1 of 2)
Species: Homo sapiens
Database: CollecTRI2
Regulator class: transcription cofactor
Content: signed links from curated resources and from text mining of abstracts (ExTRI2); counts in brackets are statements of an increase or a decrease

Activated targets (251):
- ABCB1: ExTRI2 (2 up, 0 down); PMID 23788109, 12410571, 21356308, 22184525
- ABCB6: ExTRI2; PMID 22778153
- ABCG2: ExTRI2 (3 up, 0 down); PMID 16543472, 22778153, 21541334
- ABI1: ExTRI2 (3 up, 0 down); PMID 23740246, 24699303, 17389688
- ACTA1: ExTRI2 (2 up, 0 down); PMID 25527259
- AHI1: ExTRI2; PMID 18936234
- AIMP2: ExTRI2; PMID 28078567
- AKT1: ExTRI2 (20 up, 3 down); PMID 15039778, 25432929, 19344757, 15142121, 10777620, 19903482, 16076903, 19295548 and 19 more
- ALOX5: ExTRI2; PMID 24130502, 20470758
- ARHGAP35: ExTRI2; PMID 24464651
- ASRGL1: ExTRI2; PMID 9356459
- ATF5: ExTRI2; PMID 21715304
- ATM: ExTRI2 (3 up, 0 down); PMID 20798688, 23847361
- ATR: ExTRI2 (2 up, 0 down); PMID 20798688
- BAK1: ExTRI2; PMID 16410245
- BAX: ExTRI2, TRRUST (6 up, 2 down); PMID 11753601, 23598363, 25876876, 16410245, 21468538, 17363963, 9525737, 11699409 and 1 more
- BBC3: ExTRI2; PMID 25511680
- BCAR1 (BCAR1 scaffold protein, Cas family member): ExTRI2; PMID 27418680, 20610769, 7780740
- BCL2: ExTRI2, TRRUST (10 up, 4 down); PMID 11753601, 9427693, 9096220, 17545631, 25876876, 9525737, 33354202, 30107177 and 8 more
- BCL2L1: ExTRI2 (11 up, 2 down); PMID 11179439, 10727459, 14559912, 17545631, 24836440, 11313280, 10815921, 9525737 and 8 more
- BCL2L11: ExTRI2 (3 up, 2 down); PMID 19654305, 15688014, 22467095, 26473951, 30546081
- BID: ExTRI2; PMID 25511680
- BIRC5: ExTRI2 (2 up, 0 down); PMID 16166298
- BMI1: ExTRI2; PMID 18781299
- BMP2: ExTRI2; PMID 23821550
- CASP3: ExTRI2 (4 up, 1 down); PMID 33786723, 9844814, 28338241, 16416674, 35837042, 9516141, 15657060
- CASP8: ExTRI2; PMID 16416674
- CAV1: ExTRI2 (2 up, 0 down); PMID 12531427, 11075810, 11339833, 23723070, 12921535
- CCN2: ExTRI2 (2 up, 0 down); PMID 25527259
- CCNB1: ExTRI2; PMID 35721186
- CCND1: ExTRI2 (10 up, 2 down); PMID 30672325, 31428968, 28270940, 16281073, 12101248, 27817074, 31252559, 9001421 and 3 more
- CCND2: ExTRI2, TRRUST (3 up, 1 down); PMID 15509806, 11691826, 26637365
- CCND3: ExTRI2; PMID 30672325
- CCR7 (C-C motif chemokine receptor 7): ExTRI2; PMID 22231445, 16461746
- CD19: ExTRI2; PMID 19228876, 19573409
- CD1A: ExTRI2; PMID 16461746
- CD274: ExTRI2 (2 up, 0 down); PMID 33147049
- CD34: ExTRI2 (2 up, 0 down); PMID 19573409, 34036664
- CD69: ExTRI2 (3 up, 1 down); PMID 29663362, 35643179, 19383348
- CD83: ExTRI2; PMID 16461746
- CDC42: ExTRI2 (3 up, 1 down); PMID 14508524, 19718053, 19903482, 30610188
- CDH1: ExTRI2 (2 up, 1 down); PMID 20388540, 23160379, 26228085
- CDK1: ExTRI2; PMID 27352860, 35721186
- CDKN1A: ExTRI2, TRRUST (19 up, 4 down); PMID 11753601, 9916993, 17339230, 27626309, 15661746, 26217035, 25511680, 20663870 and 7 more
- CDKN2A: ExTRI2 (3 up, 2 down); PMID 22729085, 22791394, 18579612, 23948297
- CEACAM6: ExTRI2; PMID 19573409
- CEBPB: ExTRI2 (2 up, 0 down); PMID 22948537, 19563810
- CLDN8: ExTRI2; PMID 34605273
- COL1A1 (collagen type I alpha 1 chain): ExTRI2; PMID 30277861
- COPS5: ExTRI2 (4 up, 0 down); PMID 21935931
- CRK: ExTRI2; PMID 11080615, 19344757, 23124138, 18796434, 16267043
- CSF1: ExTRI2, TRRUST (4 up, 0 down); PMID 23418320, 18619508, 23821550
- CTNNB1: ExTRI2 (7 up, 1 down); PMID 27817074, 25814671, 19295548, 20139893, 23519466, 28018973, 27908728, 27769062 and 1 more
- CTSB: ExTRI2; PMID 29463776
- CTSL: ExTRI2 (2 up, 0 down); PMID 29463776
- CTSS: ExTRI2; PMID 24096484
- CXCL8: ExTRI2; PMID 19383348, 12040448
- DDB2: ExTRI2; PMID 12107171
- DDIT3: ExTRI2 (2 up, 0 down); PMID 36555805, 21949869
- DNM1L: ExTRI2; PMID 29022905
- DOK1: ExTRI2; PMID 10822173, 15148308, 18796434
- EHMT2: ExTRI2; PMID 33931742
- EIF2A (eukaryotic translation initiation factor 2A): ExTRI2; PMID 8603359
- EIF2AK2: ExTRI2; PMID 21468538
- EIF2AK3: ExTRI2; PMID 22988110
- EIF4E: ExTRI2; PMID 8603359, 35182521
- EMP1: ExTRI2; PMID 33747919
- ENAH (ENAH actin regulator): ExTRI2; PMID 12672821, 22014333
- EPHA4: ExTRI2; PMID 24658113
- EPHA8: ExTRI2; PMID 14703696
- EPHB2: ExTRI2; PMID 11494128, 12444544
- ESR1: ExTRI2 (5 up, 0 down); PMID 20101225, 21480391, 20234815
- ETS1: ExTRI2 (2 up, 0 down); PMID 29733872
- FAM167A: ExTRI2; PMID 35241148
- FAS: ExTRI2 (2 up, 0 down); PMID 7545682, 16741250, 9858222
- FBXO5 (F-box protein 5): ExTRI2; PMID 20717963
- FES: ExTRI2; PMID 8119916
- FGFR3: ExTRI2 (3 up, 0 down); PMID 14562121
- FN1: ExTRI2 (3 up, 1 down); PMID 25527259, 26228085, 30277861
- FOS (Fos proto-oncogene, AP-1 transcription factor subunit): ExTRI2 (4 up, 1 down); PMID 15850559, 11514578, 26460262, 1379313
- FUBP1: ExTRI2; PMID 28078567
- FYN: ExTRI2; PMID 19567819, 22189847
- GADD45A: ExTRI2 (4 up, 0 down); PMID 26833194, 18480061, 22521726, 18480060
- GAS2: ExTRI2 (2 up, 1 down); PMID 27769062, 28881589
- GATA3: ExTRI2; PMID 34980123
- GLO1: ExTRI2; PMID 20139893
- GPX1: ExTRI2 (2 up, 1 down); PMID 21292323, 12893824, 24401847, 15890005, 17465855, 31801023
- GRN: ExTRI2 (3 up, 0 down); PMID 30268392
- H19: ExTRI2; PMID 24685695
- HCK: ExTRI2 (2 up, 0 down); PMID 18794796, 16546576, 12444544, 20452982
- HDAC1: ExTRI2 (3 up, 0 down); PMID 25561363
- HDAC2: ExTRI2 (3 up, 0 down); PMID 25219501, 26603102
- HES1: ExTRI2 (2 up, 1 down); PMID 24308033, 25849484, 24825862
- HIF1A: ExTRI2; PMID 37943631
- HOTAIR: ExTRI2; PMID 25883211
- HOXD11: ExTRI2; PMID 11782354
- HRAS: ExTRI2 (2 up, 0 down); PMID 8195713
- HSP90AA1: ExTRI2; PMID 20798787
- HSPA5: ExTRI2; PMID 19237191
- ICAM1: ExTRI2; PMID 11877286
- ID1: ExTRI2 (3 up, 1 down); PMID 17132628, 25766257
- IKZF1: ExTRI2; PMID 28087699, 36306539
- IKZF3: ExTRI2; PMID 28087699, 36306539
- IL18: ExTRI2; PMID 32958778
- IL1A: ExTRI2; PMID 7970713
- IL1B: ExTRI2; PMID 36239857
- IL1RAP: ExTRI2; PMID 20805474, 25663975
- IL3RA: ExTRI2; PMID 30450744
- IL4: ExTRI2; PMID 7970713
- IL6: ExTRI2; PMID 36239857
- ING2: ExTRI2; PMID 19766113
- INPPL1: ExTRI2; PMID 23462796
- IRF3: ExTRI2; PMID 19914245
- JAK1: ExTRI2; PMID 9815665
- JAK2: ExTRI2 (5 up, 1 down); PMID 24923444, 27517565, 19234487, 9209414, 27551334
- JUN: ExTRI2, TRRUST (8 up, 6 down); PMID 15145216, 19357699, 16901904, 19006173, 9746785, 10637231, 11514578, 7731683 and 3 more
- JUNB: ExTRI2 (2 up, 0 down); PMID 26217035, 8421678
- KIF11: ExTRI2; PMID 16969080
- KIR2DL4: ExTRI2; PMID 7809057
- LCN2: ExTRI2 (3 up, 0 down); PMID 19229297, 18464118
- LMNA: ExTRI2; PMID 12393533
- LTB4R2: ExTRI2 (3 up, 0 down); PMID 26966074
- LYN (LYN proto-oncogene, Src family tyrosine kinase): ExTRI2 (2 up, 1 down); PMID 12444544, 20452982, 19234487
- MAP2K4: ExTRI2; PMID 8530447
- MAP2K5: ExTRI2; PMID 28356344
- MAP2K6: ExTRI2 (3 up, 0 down); PMID 10570156
- MAP2K7: ExTRI2; PMID 16254145
- MAP3K1: ExTRI2 (5 up, 0 down); PMID 16044153, 10866655, 14586403
- MAP4K1: ExTRI2; PMID 11278340
- MAPK1: ExTRI2 (7 up, 2 down); PMID 10918577, 19568437, 8805224, 15142121, 21804606, 11003655, 8524249, 22231445 and 4 more
- MAPK14: ExTRI2 (8 up, 1 down); PMID 10570156, 8798604, 19470755, 26517532, 35569509, 20647774
- MAPK3: ExTRI2; PMID 8524249
- MAPK7: ExTRI2; PMID 28356344, 19843070
- MAPK8: ExTRI2 (8 up, 1 down); PMID 11278340, 9427693, 16076903, 8524841, 8805224, 8918879, 21625221
- MAPK9: ExTRI2 (10 up, 1 down); PMID 11278340, 9788431, 12021410, 10866655, 9949177, 8692915, 12769773
- MBP: ExTRI2; PMID 35156232
- MCL1: ExTRI2 (7 up, 1 down); PMID 26346348, 19295548, 22285998, 17554384, 23881917, 24765523, 17202400, 30157040
- MDM2: ExTRI2 (4 up, 1 down); PMID 18490454, 11606405, 16702947, 22889954, 21455220, 19075013
- MECOM: ExTRI2 (3 up, 0 down); PMID 27908728, 21302608
- MEF2C: ExTRI2; PMID 23174904
- MGLL: ExTRI2; PMID 35072462
- MIR130A: ExTRI2 (2 up, 0 down); PMID 21638198, 37554265
- MIR130B: ExTRI2 (2 up, 0 down); PMID 37554265, 21638198
- MIR148A: ExTRI2; PMID 21638198
- MIR17HG: ExTRI2; PMID 24280866, 17284533
- MIR34C: ExTRI2 (4 up, 0 down); PMID 26126715, 29975106
- MIR4255 (microRNA 4255): ExTRI2; PMID 21638198
- MME: ExTRI2; PMID 19573409
- MMP1: ExTRI2; PMID 21892207
- MMP13 (matrix metallopeptidase 13): ExTRI2 (2 up, 0 down); PMID 34136397
- MST1: ExTRI2 (2 up, 0 down); PMID 24464935, 21715626
- MTOR: ExTRI2 (4 up, 0 down); PMID 21715304, 21299459, 20014066, 17121928, 35597499, 23517124, 15784722
- MUC4 (mucin 4, cell surface associated): ExTRI2; PMID 35171727
- MYC: ExTRI2 (45 up, 4 down); PMID 9427693, 23318434, 8524218, 12370803, 23994632, 8063836, 26460262, 24308033 and 23 more
- NBN: ExTRI2; PMID 17431132
- NEU1: ExTRI2; PMID 18945674
- NME2: ExTRI2 (3 up, 0 down); PMID 22251158
- NOTCH1: ExTRI2 (2 up, 0 down); PMID 32171747, 24308033
- NOX5: ExTRI2 (2 up, 0 down); PMID 18160052
- NTRK1: ExTRI2; PMID 10708759
- PAX7 (paired box 7): ExTRI2; PMID 33777928
- PCNA (proliferating cell nuclear antigen): ExTRI2 (2 up, 0 down); PMID 24112389, 32131672
- PGP: ExTRI2; PMID 11780326
- PIK3CB (phosphatidylinositol-4,5-bisphosphate 3-kinase catalytic subunit beta): ExTRI2; PMID 32393599
- PIK3CG: ExTRI2 (3 up, 0 down); PMID 16291747
- PILRB: ExTRI2; PMID 17312329
- PIM1: ExTRI2, TRRUST (2 up, 0 down); PMID 15145216, 30948493
- PIM2: ExTRI2 (2 up, 0 down); PMID 31068472, 30948493
- PIN1: ExTRI2 (3 up, 0 down); PMID 29665256
- PITX1: ExTRI2; PMID 20563669
- PLIN2: ExTRI2; PMID 17545631
- PRAME: ExTRI2 (2 up, 0 down); PMID 20838376
- PRF1: ExTRI2; PMID 16791263
- PRKCD (protein kinase C delta): ExTRI2 (4 up, 2 down); PMID 14670960, 16410245, 21321929, 15289456, 28637715, 9582011
- PRKCZ: ExTRI2; PMID 30610188
- PRKD1: ExTRI2; PMID 15024053
- PSTPIP1: ExTRI2 (2 up, 0 down); PMID 18796434, 11163214
- PTBP2: ExTRI2; PMID 23174904
- PTK2: ExTRI2 (4 up, 0 down); PMID 7556524, 17394086, 37002363
- PTK2B: ExTRI2; PMID 15735728
- PTP4A3: ExTRI2; PMID 22995644
- PTPN1: ExTRI2 (2 up, 0 down); PMID 21795709, 11313280
- PTPN11: ExTRI2 (2 up, 0 down); PMID 26460262, 8808688, 17003374, 16255985
- PTPN6: ExTRI2 (2 up, 0 down); PMID 8808688, 11723252, 21528234, 8692915
- PXN: ExTRI2 (3 up, 0 down); PMID 19542491, 7534286, 8808688, 12921535, 24863063, 7493940, 7566975
- RAC1: ExTRI2 (4 up, 0 down); PMID 14508524, 11790798, 15922744
- RAD51: ExTRI2 (3 up, 1 down); PMID 14612536, 26916409, 9461559, 17953711, 27671650, 28571978, 29777301
- RAD52 (RAD52 DNA repair protein): ExTRI2; PMID 12379650
- RAF1: ExTRI2 (2 up, 0 down); PMID 26456889, 9154822
- RAP1A: ExTRI2 (2 up, 0 down); PMID 19001122, 18809728, 22855504
- RAPGEF1: ExTRI2 (2 up, 0 down); PMID 20581864, 21876762
- RB1: ExTRI2 (2 up, 0 down); PMID 16158058, 27018250
- RBBP8: ExTRI2; PMID 20974687
- RELA: ExTRI2; PMID 11521190
- RHOA: ExTRI2 (3 up, 1 down); PMID 17922031, 15456825, 24098519
- RHOB: ExTRI2 (3 up, 0 down); PMID 24121479
- RIN1: ExTRI2; PMID 10825000, 9144171, 11345196
- RIPK3: ExTRI2 (2 up, 0 down); PMID 33549745
- ROBO1: ExTRI2; PMID 21301049
- RPS6KB1: ExTRI2 (2 up, 1 down); PMID 22391570, 22988110, 17121928, 26664784
- RUNX2: ExTRI2; PMID 34136397
- S100A1 (S100 calcium binding protein A1): ExTRI2; PMID 34036664
- SELL: ExTRI2 (2 up, 0 down); PMID 12714574, 21277237
- SGMS1 (sphingomyelin synthase 1): ExTRI2 (4 up, 0 down); PMID 23160178, 29533737
- SIRT1: ExTRI2 (4 up, 0 down); PMID 32655803, 22207735
- SKP2: ExTRI2 (9 up, 1 down); PMID 19329185, 20717963, 15833859, 32679184
- SLC1A5: ExTRI2; PMID 27055152
- SLC22A1: ExTRI2; PMID 20971815
- SMAD3: ExTRI2; PMID 28666867
- SMARCA4: ExTRI2; PMID 27605510
- SMPD1 (sphingomyelin phosphodiesterase 1): ExTRI2 (2 up, 0 down); PMID 22879933
- SMS: ExTRI2; PMID 23160178
- SNAI1: ExTRI2; PMID 21425122
- SNAI2: ExTRI2; PMID 20388540
- SNCA: ExTRI2 (6 up, 0 down); PMID 25635231, 24412932, 23666528, 23787811, 27348587, 32299471
- SNCAIP: ExTRI2; PMID 28078567
- SP7: ExTRI2; PMID 23821550
- SPI1: ExTRI2 (2 up, 0 down); PMID 21789226, 19850986
- SPP1: ExTRI2 (7 up, 0 down); PMID 15857938, 15993098
- SPRY1: ExTRI2; PMID 17312329
- SRC: ExTRI2 (4 up, 1 down); PMID 8758931, 17305593, 22591684, 19047139
- SRPK1 (SRSF protein kinase 1): ExTRI2; PMID 14961028
- STAP1: ExTRI2; PMID 33845308
- STAT1 (signal transducer and activator of transcription 1): ExTRI2 (2 up, 1 down); PMID 26460262, 22938163, 33644712
- STAT3: ExTRI2 (10 up, 0 down); PMID 16846476, 25417721, 31396300, 16044153, 12821944, 30948493, 26815740, 29066712 and 2 more
- STAT5A: ExTRI2 (17 up, 2 down); PMID 27769062, 24836440, 22285998, 21091189, 22948537, 25885255, 24753251, 12444544 and 15 more
- TARDBP (TAR DNA binding protein): ExTRI2; PMID 36552734
- TBX21: ExTRI2; PMID 21690296
- TFRC: ExTRI2; PMID 30961617
- TGFB1: ExTRI2 (2 up, 0 down); PMID 30277861, 32850446, 2117705
- TNF: ExTRI2 (3 up, 2 down); PMID 28338241, 31272418, 36239857, 20213318, 9531291
- TNFRSF10A: ExTRI2 (2 up, 0 down); PMID 22665066
- TNFRSF10B: ExTRI2 (2 up, 0 down); PMID 22665066
- TNFRSF4: ExTRI2; PMID 30300827
- TP53 (tumor protein p53): ExTRI2, TRRUST, GOA (31 up, 11 down); PMID 11753601, 15865930, 18490454, 32652042, 32655803, 22791394, 8758931, 11486026 and 27 more
- TP63: ExTRI2; PMID 19783996, 16885742
- TP73: ExTRI2 (19 up, 1 down); PMID 11840343, 15548364, 10391251, 23852372, 12810679, 10391249, 32158229, 10391250 and 12 more
- TRIO: ExTRI2; PMID 25432929, 25803821
- TXK: ExTRI2 (2 up, 1 down); PMID 2005881, 17671155, 2725497, 7486813
- TYRO3 (TYRO3 protein tyrosine kinase): ExTRI2; PMID 24658113
- UBASH3B: ExTRI2; PMID 17312329
- UBE2C: ExTRI2; PMID 21593191
- VCAM1: ExTRI2; PMID 25480336
- VCL: ExTRI2; PMID 19542491, 25814671
- VEGFA: ExTRI2 (10 up, 3 down); PMID 11413193, 19383237, 12496355, 24129092, 22874537, 12040448, 23948297
- WASF2: ExTRI2; PMID 17389688, 17101133
- WRN: ExTRI2; PMID 12944467, 21123451
- WT1: ExTRI2 (5 up, 0 down); PMID 17545631, 10588700, 25243629, 16620548, 26320177, 23067220, 32540368, 14686494
- XIAP: ExTRI2; PMID 26184865
- YAP1: ExTRI2 (2 up, 1 down); PMID 23852372, 25361080, 31428968, 32958778, 18701449
- ZNF746: ExTRI2; PMID 28078567

Repressed targets (141):
- ABI2 (abl interactor 2): ExTRI2; PMID 11387320
- ACTR2 (actin related protein 2): ExTRI2; PMID 34284000
- ADIPOQ (adiponectin, C1Q and collagen domain containing): ExTRI2; PMID 28074253
- AHR (aryl hydrocarbon receptor): ExTRI2; PMID 30091999
- AMOTL1 (angiomotin like 1): ExTRI2 (0 up, 2 down); PMID 22558212
- APP (amyloid beta precursor protein): ExTRI2; PMID 14523244
- ATAD1 (ATPase family AAA domain containing 1): ExTRI2; PMID 34284000
- AURKA (aurora kinase A): ExTRI2 (1 up, 1 down); PMID 22116466
- AXL (AXL receptor tyrosine kinase): ExTRI2; PMID 27856601
- BACH2 (BACH transcriptional regulator 2): ExTRI2 (2 up, 7 down); PMID 22858985, 29501569, 17044046, 36652779
- BAP1 (BRCA1 associated deubiquitinase 1): ExTRI2; PMID 26118501, 7939633
- BATF2 (basic leucine zipper ATF-like transcription factor 2): ExTRI2 (0 up, 4 down); PMID 21867603, 21892628
- BCL6 (BCL6 transcription repressor): ExTRI2, TRRUST (1 up, 4 down); PMID 15509806, 19268365
- BGLT3 (beta globin locus transcript 3): ExTRI2 (0 up, 3 down); PMID 24837367
- BRCA1 (BRCA1 DNA repair associated): ExTRI2 (0 up, 3 down); PMID 12576338, 20442314, 12024016
- BUB1 (BUB1 mitotic checkpoint serine/threonine kinase): ExTRI2; PMID 20442314
- BUB1B (BUB1 mitotic checkpoint serine/threonine kinase B): ExTRI2; PMID 20442314
- BUB3 (BUB3 mitotic checkpoint protein): ExTRI2; PMID 20442314
- CASP9 (caspase 9): ExTRI2; PMID 15657060, 29066624
- CAT (catalase): ExTRI2 (2 up, 3 down); PMID 12777400, 27566554, 24401847, 12950161
- CCN3 (cellular communication network factor 3): ExTRI2 (0 up, 7 down); PMID 21638198, 24308033, 18752874, 16670264
- CCNA2 (cyclin A2): ExTRI2 (1 up, 1 down); PMID 8702661, 10051599, 8421678
- CD1D (CD1d molecule): ExTRI2 (0 up, 2 down); PMID 27513300
- CDH2 (cadherin 2): ExTRI2 (1 up, 1 down); PMID 26228085, 23160379
- CDK2 (cyclin dependent kinase 2): ExTRI2 (0 up, 6 down); PMID 9037071, 8717045, 8900110
- CDK5 (cyclin dependent kinase 5): ExTRI2 (1 up, 1 down); PMID 17581253, 30672325, 18490454
- CDKN1B (cyclin dependent kinase inhibitor 1B): ExTRI2 (0 up, 4 down); PMID 15833859, 12456669, 25264277
- CDKN3 (cyclin dependent kinase inhibitor 3): ExTRI2 (1 up, 1 down); PMID 20952511, 25360622
- CEBPA (CCAAT enhancer binding protein alpha): ExTRI2 (1 up, 3 down); PMID 11753385, 22150310, 30593760
- CFLAR (CASP8 and FADD like apoptosis regulator): ExTRI2 (1 up, 1 down); PMID 19203346
- CHEK1 (checkpoint kinase 1): ExTRI2; PMID 20798688
- CHEK2 (checkpoint kinase 2): ExTRI2; PMID 20798688
- COL11A2 (collagen type XI alpha 2 chain): ExTRI2; PMID 22995644
- COL1A2 (collagen type I alpha 2 chain): ExTRI2; PMID 24708674
